# M
Type: protein
Organism: Severe acute respiratory syndrome-related coronavirus
Identifier: P59596
Protein name: Membrane protein

Targets:
M (Membrane protein, Severe acute respiratory syndrome-related coronavirus) up-regulates Apoptosis (phenotype) (indirect). PMID 16845612
M (Membrane protein, Severe acute respiratory syndrome-related coronavirus) up-regulates the activity of CASP8 (indirect). PMID 25271362
M (Membrane protein, Severe acute respiratory syndrome-related coronavirus) up-regulates the activity of CASP9 (indirect). PMID 25271362
M (Membrane protein, Severe acute respiratory syndrome-related coronavirus) down-regulates the activity of AKT (protein family) (indirect). PMID 25271362
M (Membrane protein, Severe acute respiratory syndrome-related coronavirus) down-regulates the activity of IKK-complex (complex) by binding. PMID 17705188